# Smarcb1-Smarca2-Mecp2 complex

Organism: Mus musculus
Source: CORUM
Cell line: NIH3T3 cells
Purification: pull down
Reference: PMID 15696166

MeCP2 is assembled on chromatin in a methylation-dependent manner. MeCP2 specifically interacted with Brm and INI1, consistent with the proposed existence of a soluble corepressor containing MeCP2 and the Brm-containing SWI/SNF complex.

Subunits (3):
- Mecp2 (methyl CpG binding protein 2): Methyl-CpG-binding protein 2
- Smarcb1 (SWI/SNF related BAF chromatin remodeling complex subunit B1): SWI/SNF-related matrix-associated actin-dependent regulator of chromatin subfamily B member 1
- Smarca2 (SWI/SNF related BAF chromatin remodeling complex subunit ATPase 2): Smarca2 protein

Synonyms: Ini1-Brm-Mecp2 complex
Functions: negative regulation of transcription, DNA-templated; chromatin remodeling
